Bcl2l1: innate immunity interactions
Curated in InnateDB. Organism: Mus musculus.

- Bcl2l11 physically interacts with Bcl2l1 (physical interaction). x-ray crystallography, PMID 14499110; coimmunoprecipitation, B cell, B-lymphoma cell line, PMID 17007835
- Cdkn2a interacts with Bcl2l1 (physical association). coimmunoprecipitation, fibroblast, embryonic fibroblast cell line, PMID 19049976; affinity chromatography technology, PMID 19049976
- FKBP8 interacts with Bcl2l1 (physical association). anti tag coimmunoprecipitation, fibroblast, embryonic fibroblast cell line, PMID 12510191
- Gabpa interacts with Bcl2l1 (physical association; Bcl2l1 dna). chromatin immunoprecipitation assay, hepatoma cell line, PMID 23275004
- Tpt1 interacts with Bcl2l1 (physical association). anti bait coimmunoprecipitation, T cell, spleen, PMID 15870695